MNXR100727: 3 beta-hydroxysteroid dehydrogenase/delta 5-->4-isomerase type I

Reaction: NADH (MNXM10) + H(+) (MNXM1) + androst-4-ene-3,17-dione (MNXM730402) = 3beta-hydroxyandrost-5-en-17-one (MNXM731293) + NAD(+) (MNXM8)
Mass and charge balanced.
EC numbers: 1.1.1.145 (3beta-hydroxy-Delta(5)-steroid dehydrogenase); 5.3.3.1 (steroid Delta-isomerase)

The same reaction in each source database:
- BiGG HSD3B12r (3 beta-hydroxysteroid dehydrogenase/delta 5-->4-isomerase type I): H+ + Nicotinamide adenine dinucleotide - reduced + Androst-4-ene-3,17-dione = Nicotinamide adenine dinucleotide + Dehydroepiandrosterone
- KEGG R01837 (3beta-hydroxyandrost-5-en-17-one:NAD+ 3-oxidoreductase/delta5-delta-4 isomerase): Dehydroepiandrosterone + NAD+ <=> Androstenedione + NADH + H+
- ModelSEED rxn01337 (3beta-Hydroxyandrost-5-en-17-one:NAD+ 3-oxidoreductase/delta5-delta-4 isomerase; 3beta-Hydroxyandrost-5-en-17-one:NAD+ 3-oxidoreductase; R01837): NAD + DHA = NADH + H+ + Androstenedione
- VMH 3BHYDANOR: Nicotinamide adenine dinucleotide + 3beta-hydroxyandrost-5-en-17-one => h + Nicotinamide adenine dinucleotide - reduced + androst-4-ene-3,17-dione
- VMH HSD3B12r: Nicotinamide adenine dinucleotide + 3beta-hydroxyandrost-5-en-17-one => h + Nicotinamide adenine dinucleotide - reduced + androst-4-ene-3,17-dione
